ASRGL1 (Homo sapiens): relations recorded in Comparative Toxicogenomics Database
This database curates links between chemicals and genes. Its gene-to-gene pairs are inferred by rule, often only because both genes are linked to the same chemical, so the cited papers may not show a direct effect.

ASRGL1 changes the state of CASP3 [PMID 33347704].
ASRGL1 controls expression of BAK1 [PMID 33347704]; BAX [PMID 33347704]; BCL2 [PMID 33347704].
ASRGL1 has its expression controlled by FGF2 [PMID 37664457]; INS [PMID 28628672].
ASRGL1 has its state changed by ABCC1 [PMID 12018890, 23052202, 26598702]; AQP7 [PMID 11972053, 32406909]; AQP9 [PMID 11972053, 15336539, 16968895, 19100828, 19341753, 23563754 and 3 more]; AS3MT [PMID 28537708, 32406909]; CSF3 [PMID 22940758, 26598702]; CTSL [PMID 23968587, 32406909]; GSTO1 [PMID 16930657, 32406909]; PNP [PMID 12928150, 19248796, 32406909]; SLC2A1 [PMID 17064664, 26598702]; SLCO1B1 [PMID 16479312, 32406909].
ASRGL1 is affected by 1,1,1-Trichloro-2-(o-chlorophenyl)-2-(p-chlorophenyl)ethane [PMID 19371625]; 17beta-estradiol [PMID 17404688]; 17beta-hydroxy-5alpha-androstan-3-one [PMID 29581250]; 2,3,7,8-tetrachlorodibenzodioxine [PMID 19770486, 20106945, 21215274, 21632981]; 3-isobutyl-1-methyl-7H-xanthine [PMID 28628672]; 4,4'-sulfonyldiphenol [PMID 28628672]; Arsenic Trioxide [PMID 26598702]; Copper [PMID 20971185]; N(alpha)-methyl-L-tryptophan [PMID 31054353]; Resveratrol [PMID 23557933]; aristolochic acid A [PMID 33212167]; arsenite(3-) [PMID 32406909]; benzo[a]pyrene [PMID 26238291, 27901495]; bisphenol A [PMID 21786754, 28628672, 30903817]; bisphenol F [PMID 28628672]; calcitriol [PMID 21592394]; cisplatin [PMID 27392435]; copper(II) sulfate [PMID 19549813]; crocidolite asbestos [PMID 29523930]; cyclosporin A [PMID 20106945, 25562108]; dexamethasone [PMID 28628672]; diethylstilbestrol [PMID 19371625]; genistein [PMID 19371625]; indometacin [PMID 28628672]; methyl methanesulfonate [PMID 23649840].
ASRGL1 is affected by potassium chromate [PMID 22714537]; progesterone [PMID 17404688, 21540246, 23018184]; quercetin [PMID 21632981]; silicon dioxide [PMID 25895662]; sodium arsenite [PMID 28589171]; sunitinib [PMID 31533062]; testosterone [PMID 21592394]; valproic acid [PMID 23179753, 25979313, 29154799]; zearalenone [PMID 19371625].
ASRGL1 is in a complex with G3BP1.